# ylbN to rpmF operon

Organism: Bacillus subtilis 168
Source: SubtiWiki

Genes in order:
1. ylbN (BSU_15070): unknown
2. rpmF (BSU_15080): ribosomal protein L32 (bL32)

Negative regulation: stringent response
